Pathway figure: Synthetic Pathway of Hydroxy-1,4-naphthoquinones (2–9)
Paper: PMC8261824
